12 reactions in ModelSEED biochemistry, ordered through shared intermediates.

1. NADPH + O2 + H+ + ent-Kaurene => H2O + NADP + Kaurenol
  ent-kaur-16-ene,NADPH:oxygen oxidoreductase (hydroxylating), rxn04165; EC 1.14.13.78
2. NADPH + O2 + H+ + Kaurenol => 2 H2O + NADP + Kaurenal
  ent-Kaur-16-ene,NADPH:oxygen oxidoreductase (hydroxylating), rxn04166; EC 1.14.13.78
3. NADPH + O2 + Kaurenal => H2O + NADP + Kaurenic acid
  ent-Kaur-16-ene,NADPH:oxygen oxidoreductase (hydroxylating), rxn04167; EC 1.14.13.78
4. NADPH + O2 + H+ + Kaurenic acid => H2O + NADP + (-)-Kaur-16-en-7beta-ol-19-oic acid
  ent-Kaur-16-en-19-oate,NADPH:oxygen oxidoreductase (hydroxylating), rxn04168; EC 1.14.13.79
5. NADPH + O2 + H+ + (-)-Kaur-16-en-7beta-ol-19-oic acid => 2 H2O + NADP + Gibberellin A12 aldehyde
  ent-Kaur-16-en-19-oate,NADPH:oxygen oxidoreductase (hydroxylating), rxn04169; EC 1.14.13.79
6. NADPH + O2 + Gibberellin A12 aldehyde => H2O + NADP + Gibberellin A12
  ent-Kaur-16-en-19-oate,NADPH:oxygen oxidoreductase (hydroxylating), rxn04171; EC 1.14.13.79
7. O2 + ent-Kaurene + Reduced flavin <=> H2O + H+ + Kaurenol + Flavin
  ent-kaur-16-ene,NADPH:oxygen oxidoreductase (hydroxylating), rxn44835
8. O2 + Kaurenol + Reduced flavin <=> 2 H2O + H+ + Kaurenal + Flavin
  ent-kaur-16-ene,NADPH:oxygen oxidoreductase (hydroxylating), rxn45578
9. O2 + Kaurenal + Reduced flavin <=> H2O + 2 H+ + Kaurenic acid + Flavin
  ent-kaur-16-ene,NADPH:oxygen oxidoreductase (hydroxylating), rxn41106
10. O2 + Kaurenic acid + Reduced flavin <=> H2O + H+ + (-)-Kaur-16-en-7beta-ol-19-oic acid + Flavin
  ent-kaurenoate monooxygenase, rxn45411
11. O2 + (-)-Kaur-16-en-7beta-ol-19-oic acid + Reduced flavin <=> 2 H2O + H+ + Gibberellin A12 aldehyde + Flavin
  ent-7alpha-hydroxykaur-16-en-19-oate monooxygenase, rxn46597
12. O2 + Gibberellin A12 aldehyde + Reduced flavin <=> H2O + 2 H+ + Gibberellin A12 + Flavin
  GA12-aldehyde monooxygenase, rxn48426

Name of this MetaCyc pathway: GA12 biosynthesis
Classes: Gibberellin and Gibberellin Precursor Biosynthesis; Diterpenoid Biosynthesis; Plant Hormone Biosynthesis; Hormone Biosynthesis; Terpenoid Biosynthesis; Secondary Metabolite Biosynthesis
Contained in: superpathway of gibberellin GA12 biosynthesis; gibberellin biosynthesis IV (Gibberella fujikuroi); superpathway of gibberellin biosynthesis; Gibberellin biosynthesis